Caption: Biosynthetic pathway of psilocybin and psilocin from l-tryptophan.
Paper: Biosynthesis and Synthetic Biology of Psychoactive Natural Products. Cooper S. Jamieson, et al. Chem Soc Rev. ;50(12):6950-7008. PMC8217322, F13
Pathway figure: Biosynthesis and Synthetic Biology of Psychoactive Natural Products
